Type: protein
Organism: Homo sapiens

Targets:
1. [this protein] is a component of Endoplasmic reticulum membrane complex, EMC8 variant (complex). PMID 32439656
2. [this protein] is a component of Endoplasmic reticulum membrane complex- EMC9 variant (complex). PMID 32439656

Regulator: EMC1
Identifier: Q8N766
Protein name: ER membrane protein complex subunit 1